MNXR200435: (S)-tetrahydroprotoberberine N-methyltransferase

Reaction: S-adenosyl-L-homocysteine + (S)-cis-N-methyltetrahydrothalifendine + H(+) = S-adenosyl-L-methionine + (S)-tetrahydrothalifendine
Mass and charge balanced.
Compounds:
- S-adenosyl-L-homocysteine (MNXM1102167; chebi:57856), C14H20N6O5S, charge 0, SMILES NC1=NC=NC2=C1N=CN2[C@@H]1O[C@H](CSCC[C@H]([NH3+])C(=O)[O-])[C@@H](O)[C@H]1O
- (S)-cis-N-methyltetrahydrothalifendine (MNXM1378844; chebi:194521), C20H22NO4, charge 1, SMILES COC1=C(O)C=CC2=C1C[N@+]1(C)CCC3=C(C=C4OCOC4=C3)[C@@H]1C2
- H(+) (MNXM1; mnx:PROTON), H, charge 1, SMILES [H+]
- S-adenosyl-L-methionine (MNXM1363767; chebi:59789), C15H23N6O5S, charge 1, SMILES C[S+](CC[C@H]([NH3+])C(=O)[O-])C[C@H]1O[C@@H](N2C=NC3=C2N=CN=C3N)[C@H](O)[C@@H]1O
- (S)-tetrahydrothalifendine (MNXM1560081; metacycM:CPD-26497), C19H20NO4, charge 1, SMILES COC1=C2C[N@@H+]3CCC4=C(C=C5OCOC5=C4)[C@@H]3CC2=CC=C1O
EC numbers: 2.1.1.122 ((S)-tetrahydroprotoberberine N-methyltransferase)

The same reaction in each source database:
- MetaCyc RXN-23970: S-adenosyl-L-methionine + (S)-tetrahydrothalifendine => S-adenosyl-L-homocysteine + (S)-cis-N-methyltetrahydrothalifendine + H+
